Ankrah2021 - Genome scale metabolic model of Drosophila gut microbe Lactobacillus plantarum (BioModels MODEL2002040006): Glycine biosynthesis
Organism: Lactiplantibacillus plantarum
1 reaction and 1 gene.

- L-Serine + 5,6,7,8-Tetrahydrofolate ⇌ Glycine + H2O + 5,10-Methylenetetrahydrofolate in the cytoplasm. Glycine hydroxymethyltransferase, reversible (EC 2.1.2.1), encoded by LpDm1_1309.